# regulation of apoptosis
Organism: Homo sapiens
Source: Wang, function

Members (8):
- BCL10, BCL2L13, BCL2L14, BMF, HRK, MCL1, PPP1R13B, TMBIM6